C1y-C8x:O1a-*:C1z+C2x-C8y+C8x; C1z-C8y:O1a-*:C1y+C2x+X-C8x+C8x+X
KEGG reaction class RC02045 (atom-type changes at the reaction centre, the different atoms and the matched atoms)

[Substrate-product pairs]
* Fluorobenzene / 1-Fluorocyclohexadiene-cis,cis-1,2-diol

[Reactions]
* Fluorobenzene + NADH + H+ + Oxygen <=> 1-Fluorocyclohexadiene-cis,cis-1,2-diol + NAD+ (R08104)

[Pathways]
* Fluorobenzoate degradation (rn00364)
* Microbial metabolism in diverse environments (rn01120)
